PHLPP2 (Homo sapiens): relations recorded in HumanCyc
The pairs below are inferred automatically from reactions and complexes. Any citations are for those, not for the pair itself.

PHLPP2 catalyses a step that precedes the step catalysed by GALNT1 [PMID 7592619, 8690719]; GALNT10; GALNT11; GALNT12; GALNT13; GALNT14; GALNT15; GALNT16; GALNT17; GALNT18; GALNT2; GALNT3; GALNT4; GALNT5; GALNT6; GALNT7; GALNT8; GALNT9; GALNTL6; OGT [PMID 2137449]; SELENOO [PMID 30270044].